Compound: Butamben
KEGG compound C07875

## Properties
  Formula: C11H15NO2
  Exact mass: 193.1103
  Mol weight: 193.2423

## Comment
  Same as: D00730

## Cross-references
  CAS: 94-25-7
  PubChem: 10077
  ChEBI: 3231
  NIKKAJI: J4.698A
